A biochemical reaction

[Equation]
3-Oxoadipate + Acetyl-CoA <=> Acetoacetate + Succinyl-CoA

[Compounds]
  Acetyl-CoA (C00024, C23H38N7O17P3S)
  Succinyl-CoA (C00091, C25H40N7O19P3S)
  Acetoacetate (C00164, C4H6O3)
  3-Oxoadipate (C00846, C6H8O5)

The reaction described above: 3-oxoadipate:acetyl-CoA acetyltransferase
KEGG reaction R13360

[Enzymes]
  3-oxoadipate:acetyl-CoA acetyltransferase (EC 2.3.1.318)

[Orthologs]
  3-oxoadipate:acetyl-CoA acetyltransferase (K27848)
